Tetrahydrofolate interconversion in Staphylococcus aureus (strain JH1)

Class: One-carbon metabolism

Member: Formate--tetrahydrofolate ligase, gene fhs (SaurJH1_1822), UniProt A6U2J8, EC 6.3.4.3
  (6S)-5,6,7,8-tetrahydrofolate + formate + ATP = (6R)-10-formyltetrahydrofolate + ADP + phosphate [RHEA:20221]
  Evidence for the pathway: by sequence model
Member: Bifunctional protein FolD, gene folD (SaurJH1_1145), UniProt A6U0N1, EC 1.5.1.5, 3.5.4.9
  (6R)-5,10-methylene-5,6,7,8-tetrahydrofolate + NADP(+) = (6R)-5,10-methenyltetrahydrofolate + NADPH [RHEA:22812]
  (6R)-5,10-methenyltetrahydrofolate + H2O = (6R)-10-formyltetrahydrofolate + H(+) [RHEA:23700]
  Evidence for the pathway: by sequence model
Member: Serine hydroxymethyltransferase, gene glyA (SaurJH1_2187), UniProt A6U3J8, EC 2.1.2.1
  (6R)-5,10-methylene-5,6,7,8-tetrahydrofolate + glycine + H2O = (6S)-5,6,7,8-tetrahydrofolate + L-serine [RHEA:15481]
  Cofactors: pyridoxal 5'-phosphate
  Location: Cytoplasm
  Evidence for the pathway: by sequence model
